Organism: Homo sapiens
Source: TRRUST v2
Content: regulatory links found by sentence-based text mining and checked by hand

Repressed targets (6):
- PKM (pyruvate kinase M1/2): PMID 25184678
- SLC2A3 (solute carrier family 2 member 3): PMID 25184678
- FOS (Fos proto-oncogene, AP-1 transcription factor subunit): PMID 17189472
- PFKP (phosphofructokinase, platelet): PMID 25184678
- MYC (MYC proto-oncogene, bHLH transcription factor): PMID 17189472
- CDKN2A (cyclin dependent kinase inhibitor 2A): PMID 17189472

Transcription factor: ZBTB7A (zinc finger and BTB domain containing 7A)
